Reaction: H2O + Cephaloridine <-> Substituted beta-amino acid (SABIO-RK)

Bacillus cereus: beta-lactamase (EC 3.5.2.6), blm (P04190). Source: Mutational analysis of the two zinc-binding sites of the Bacillus cereus 569/H/9 metallo-beta-lactamase (PMID 11964169).
  Cephaloridine + H2O => Substituted beta-amino acid; cofactor Zn2+
  H2O + Cephaloridine => Substituted beta-amino acid; cofactor Zn2+
  values for wildtype, pH 7.5, 30.0 °C: kcat/Km(Cephaloridine) 1.15e+04 M^-1 s^-1, kcat/Km(Cephaloridine) 4.6e+04 M^-1 s^-1
  values for mutant H196S, pH 7.5, 30.0 °C: kcat/Km(Cephaloridine) 1500 M^-1 s^-1, kcat/Km(Cephaloridine) 1600 M^-1 s^-1
  values for mutant C221S, pH 7.5, 30.0 °C: kcat/Km(Cephaloridine) 0 M^-1 s^-1, kcat/Km(Cephaloridine) 6600 M^-1 s^-1
  values for mutant C221A, pH 7.5, 30.0 °C: kcat/Km(Cephaloridine) 0 M^-1 s^-1, kcat/Km(Cephaloridine) 1.1e+04 M^-1 s^-1
  values for mutant H263S, pH 7.5, 30.0 °C: kcat/Km(Cephaloridine) 190 M^-1 s^-1
Bacteroides fragilis: beta-lactamase (EC 3.5.2.6), ccrA (P25910). Source: Kinetic properties and metal content of the metallo-beta-lactamase CcrA harboring selective amino acid substitutions (PMID 10336469).
  Cephaloridine + H2O => Substituted beta-amino acid
  H2O + Cephaloridine => Substituted beta-amino acid
  values for mutant H99N CcrA3, pH 7.2, 25.0 °C: Km(Cephaloridine) 0.00076 M, kcat(Cephaloridine) 20 s^-1, kcat/Km(Cephaloridine) 0.026 M^-1 s^-1
  values for mutant C181S CcrA3, pH 7.2, 25.0 °C: Km(Cephaloridine) 5.5e-05 M, kcat(Cephaloridine) 0.13 s^-1, kcat/Km(Cephaloridine) 0.0024 M^-1 s^-1
  values for mutant D103N CcrA3, pH 7.2, 25.0 °C: Km(Cephaloridine) 1.7e-05 M, kcat(Cephaloridine) 0.28 s^-1, kcat/Km(Cephaloridine) 0.016 M^-1 s^-1
  values for mutant delta 46-51 CcrA3, pH 7.2, 25.0 °C: Km(Cephaloridine) 0.0027 M, kcat(Cephaloridine) 3.7 s^-1, kcat/Km(Cephaloridine) 0.0014 M^-1 s^-1
  values for mutant C104R CcrA3, pH 7.2, 25.0 °C: Km(Cephaloridine) 3.3e-05 M, kcat(Cephaloridine) 46 s^-1, kcat/Km(Cephaloridine) 1.4 M^-1 s^-1
  values for mutant K184R CcrA3, pH 7.2, 25.0 °C: Km(Cephaloridine) 1.3e-05 M, kcat(Cephaloridine) 46 s^-1, kcat/Km(Cephaloridine) 3.6 M^-1 s^-1
  values for mutant N193D CcrA3, pH 7.2, 25.0 °C: Km(Cephaloridine) 4.3e-05 M, kcat(Cephaloridine) 330 s^-1, kcat/Km(Cephaloridine) 7.6 M^-1 s^-1
  values for mutant C104S CcrA1, pH 7.2, 25.0 °C: Km(Cephaloridine) 6.5e-06 M, kcat(Cephaloridine) 58 s^-1, kcat/Km(Cephaloridine) 8.9 M^-1 s^-1
  values for mutant C155V CcrA1, pH 7.2, 25.0 °C: Km(Cephaloridine) 6.5e-06 M, kcat(Cephaloridine) 58 s^-1, kcat/Km(Cephaloridine) 8.9 M^-1 s^-1
Bacteroides fragilis: beta-lactamase (EC 3.5.2.6), ccrA (P25910). Source: Biochemical characterization of the metallo-beta-lactamase CcrA from Bacteroides fragilis TAL3636 (PMID 1510410).
  Cephaloridine + H2O => Substituted beta-amino acid; rate law Michaelis-Menten; recombinant; pH 7.2, 25 °C; Km(Cephaloridine) 5.7e-06 M, kcat 42 s^-1
Bacteroides fragilis: beta-lactamase (EC 3.5.2.6), ccrA (P25910). Source: High-yield expression, purification, and characterization of active, soluble Bacteroides fragilis metallo-beta-lactamase, CcrA (PMID 9126607).
  Cephaloridine + H2O => Substituted beta-amino acid; rate law Michaelis-Menten; recombinant; pH 7, 25 °C; kcat 20 s^-1, concentration(unknown compound) 1.2e-09 M, Km(Cephaloridine) 2.8e-06 M
Burkholderia pseudomallei: beta-lactamase (EC 3.5.2.6), oxa-57 (Q6ZZZ2). Source: Functional characterization of OXA-57, a class D beta-lactamase from Burkholderia pseudomallei (PMID 15793160).
  Cephaloridine + H2O => Substituted beta-amino acid; recombinant; Km(Cephaloridine) 9.79e-05 ± 1.5e-05 M, kcat/Km(Cephaloridine) 1.33e+05 M^-1 s^-1, kcat 13 ± 1.9 s^-1
Citrobacter diversus: beta-lactamase (EC 3.5.2.6).
  H2O + Cephaloridine => Substituted beta-amino acid; rate law Michaelis-Menten; pH 7.2, 30 °C; kcat/Km(Cephaloridine) 1.25e+06 ± 2.5e+05 M^-1 s^-1, concentration(Cephaloridine) 0.001 to 0.002 M, Km(Cephaloridine) 0.00074 ± 7e-05 M, kcat 930 ± 100 s^-1
  Cephaloridine + H2O => Substituted beta-amino acid; rate law Michaelis-Menten; pH 7.2, 30 °C; kcat/Km(Cephaloridine) 1.25e+06 ± 2.5e+05 M^-1 s^-1, kcat 930 ± 100 s^-1, concentration(Cephaloridine) 0.001 to 0.002 M, Km(Cephaloridine) 0.00074 ± 7e-05 M
Citrobacter freundii: beta-lactamase (EC 3.5.2.6).
  H2O + Cephaloridine => Substituted beta-amino acid; pH 8.2; kcat/Km(Cephaloridine) 2e-05 ± 2e-06 M^-1 s^-1, kcat 700 ± 30 s^-1, concentration(unknown compound) 6e-05 to 0.0002 mg/ml, concentration(Cephaloridine) 0.0001 to 0.0002 M, Km(Cephaloridine) 3.5e-05 ± 3e-06 M
Citrobacter freundii: beta-lactamase (EC 3.5.2.6), ampC (P05193). Source: Substitution of aspartic acid-217 of Citrobacter freundii cephalosporinase and properties of the mutant enzymes (PMID 1972682).
  H2O + Cephaloridine => Substituted beta-amino acid; rate law Michaelis-Menten; recombinant; pH 7, 30 °C; Km(Cephaloridine) 0.00041 M
  H2O + Cephaloridine => Substituted beta-amino acid
Enterobacter cloacae: beta-lactamase (EC 3.5.2.6).
  Cephaloridine + H2O => Substituted beta-amino acid; pH 8.2; Km(Cephaloridine) 7e-05 ± 4e-06 M, concentration(unknown compound) 0.0002 to 0.0004 mg/ml, kcat 700 ± 20 s^-1, concentration(Cephaloridine) 3e-05 to 5e-05 M, kcat/Km(Cephaloridine) 1e-05 ± 8e-07 M^-1 s^-1
  Cephaloridine + H2O => Substituted beta-amino acid; pH 8.2; concentration(unknown compound) 6e-05 to 0.0001 mg/ml, kcat/Km(Cephaloridine) 8e-06 ± 2e-07 M^-1 s^-1, concentration(Cephaloridine) 0.0001 to 0.0002 M, Km(Cephaloridine) 7.5e-05 ± 4e-06 M, kcat 600 ± 10 s^-1
Enterobacter cloacae: beta-lactamase (EC 3.5.2.6), ampC (P05364). Source: Class C beta-lactamases operate at the diffusion limit for turnover of their preferred cephalosporin substrates (PMID 10390233).
  H2O + Cephaloridine => Substituted beta-amino acid; rate law Michaelis-Menten; pH 7, 20 °C; kcat 230 ± 20 s^-1, kcat/Km(Cephaloridine) 1.08e+08 ± 1.4e+07 M^-1 s^-1, concentration(unknown compound) 1.5e-08 M, concentration(Cephaloridine) 0.0002 to 0.0006 M, Km(Cephaloridine) 2.1e-06 ± 2e-07 M
  H2O + Cephaloridine => Substituted beta-amino acid; rate law Michaelis-Menten; pH 7, 20 °C; kcat/Km(Cephaloridine) 7.5e+07 ± 9e+06 M^-1 s^-1, concentration(unknown compound) 1.5e-08 M, concentration(Cephaloridine) 0.0002 to 0.0006 M, Km(Cephaloridine) 4.1e-06 ± 4e-07 M, kcat 310 ± 25 s^-1
  Cephaloridine + H2O => Substituted beta-amino acid; rate law Michaelis-Menten; pH 7, 20 °C; concentration(Cephaloridine) 0.0002 to 0.0006 M, Km(Cephaloridine) 4.3e-06 ± 7e-07 M, kcat/Km(Cephaloridine) 6.6e+07 ± 1.5e+06 M^-1 s^-1, kcat 280 ± 40 s^-1, concentration(unknown compound) 1.5e-08 M
  Cephaloridine + H2O => Substituted beta-amino acid; rate law Michaelis-Menten; pH 7, 20 °C; concentration(unknown compound) 1.5e-08 M, concentration(Cephaloridine) 0.0002 to 0.0006 M, kcat/Km(Cephaloridine) 4.4e+07 ± 7e+06 M^-1 s^-1, Km(Cephaloridine) 7.9e-06 ± 9e-07 M, kcat 345 ± 50 s^-1
  H2O + Cephaloridine => Substituted beta-amino acid; rate law Michaelis-Menten; pH 7, 20 °C; concentration(unknown compound) 1.5e-08 M, kcat 285 ± 15 s^-1, kcat/Km(Cephaloridine) 8.3e+07 ± 7e+06 M^-1 s^-1, concentration(Cephaloridine) 0.0002 to 0.0006 M, Km(Cephaloridine) 3.4e-06 ± 2e-07 M
Escherichia coli: beta-lactamase (EC 3.5.2.6).
  H2O + Cephaloridine => Substituted beta-amino acid; pH 7, 37 °C; Km(Cephaloridine) 0.0008 ± 0.00024 M, kcat 825 ± 165 s^-1, kcat/Km(Cephaloridine) 1e+06 M^-1 s^-1
  Cephaloridine + H2O => Substituted beta-amino acid; pH 7, 37 °C; Km(Cephaloridine) 3e-05 ± 4.5e-06 M, kcat 43 ± 9 s^-1, kcat/Km(Cephaloridine) 1.4e+06 M^-1 s^-1
  H2O + Cephaloridine => Substituted beta-amino acid; pH 8.2; kcat 130 ± 13 s^-1, Km(Cephaloridine) 0.00017 ± 3e-06 M, kcat/Km(Cephaloridine) 1.3e-05 ± 2e-07 M^-1 s^-1, concentration(unknown compound) 6e-05 to 0.0002 mg/ml, concentration(Cephaloridine) 0.0001 to 0.0002 M
  H2O + Cephaloridine => Substituted beta-amino acid; recombinant; pH 7, 24 °C; Km(Cephaloridine) 0.001 M, kcat 1700 s^-1
Escherichia coli: beta-lactamase (EC 3.5.2.6). Source: Kinetic properties of four plasmid-mediated AmpC beta-lactamases (PMID 16189104).
  H2O + Cephaloridine => Substituted beta-amino acid; kcat/Km(Cephaloridine) 1.3e+06 ± 1e+05 M^-1 s^-1
  Cephaloridine + H2O => Substituted beta-amino acid; rate law Michaelis-Menten; recombinant; pH 7, 30 °C; kcat/Km(Cephaloridine) 2.3e+06 ± 2e+05 M^-1 s^-1, kcat 215 ± 20 s^-1, Km(Cephaloridine) 9.3e-05 ± 9e-06 M
  H2O + Cephaloridine => Substituted beta-amino acid; rate law Michaelis-Menten; recombinant; pH 7, 30 °C; kcat/Km(Cephaloridine) 1.4e+06 ± 2e+05 M^-1 s^-1, Km(Cephaloridine) 0.00011 ± 1.1e-05 M, kcat 155 ± 10 s^-1
  Cephaloridine + H2O => Substituted beta-amino acid; rate law Michaelis-Menten; recombinant; pH 7, 30 °C; kcat/Km(Cephaloridine) 2.3e+06 ± 2e+05 M^-1 s^-1, Km(Cephaloridine) 9.3e-05 ± 9e-06 M, kcat 215 ± 20 s^-1
Escherichia coli: beta-lactamase (EC 3.5.2.6), ampC (P00811). Source: Catalytic mechanism of active-site serine beta-lactamases: role of the conserved hydroxy group of the Lys-Thr(Ser)-Gly triad (PMID 8042993).
  H2O + Cephaloridine => Substituted beta-amino acid
  Cephaloridine + H2O => Substituted beta-amino acid; rate law Michaelis-Menten; recombinant; kcat 188 ± 13 s^-1, kcat/Km(Cephaloridine) 9.9e+05 ± 9e+04 M^-1 s^-1, Km(Cephaloridine) 0.00019 ± 1e-05 M
Escherichia coli: beta-lactamase (EC 3.5.2.6), bla (P62593). Source: Effects on substrate profile by mutational substitutions at positions 164 and 179 of the class A TEM(pUC19) beta-lactamase from Escherichia coli (PMID 10438473).
  H2O + Cephaloridine => Substituted beta-amino acid
  H2O + Cephaloridine => Substituted beta-amino acid; rate law Michaelis-Menten; recombinant; pH 7, 22 °C; concentration(Cephaloridine) 0.0001 to 0.00025 M, kcat 780 ± 240 s^-1, Km(Cephaloridine) 0.00067 ± 0.0002 M, kcat/Km(Cephaloridine) 1.2e+06 ± 4e+05 M^-1 s^-1
Escherichia coli: beta-lactamase (EC 3.5.2.6), bla (P62593). Source: Cephalosporin substrate specificity determinants of TEM-1 beta-lactamase (PMID 9360991).
  H2O + Cephaloridine => Substituted beta-amino acid; rate law Michaelis-Menten; recombinant; pH 7, 30 °C; kcat/Km(Cephaloridine) 1.36e+06 ± 1.4e+05 M^-1 s^-1, Km(Cephaloridine) 0.000697 ± 1.2e-05 M, concentration(Cephaloridine) 1e-05 to 0.0001 M, kcat 947 ± 9 s^-1
  Cephaloridine + H2O => Substituted beta-amino acid
  H2O + Cephaloridine => Substituted beta-amino acid
Escherichia coli: beta-lactamase (EC 3.5.2.6), blaIRT-14 (P78144). Source: Biochemical-genetic analysis and distribution of FAR-1, a class A beta-lactamase from Nocardia farcinica (PMID 10390216).
  H2O + Cephaloridine => Substituted beta-amino acid; inhibited by Clavulanic acid; rate law Inhibition; pH 7, 30 °C; IC50(Clavulanic acid) 8e-08 M, Ki(Clavulanic acid) 1e-07 M, concentration(Cephaloridine) 0.0001 M
  H2O + Cephaloridine => Substituted beta-amino acid; inhibited by Sulbactam; rate law Inhibition; pH 7, 30 °C; Ki(Sulbactam) 9e-07 M, concentration(Cephaloridine) 0.0001 M, IC50(Sulbactam) 6.1e-06 M
  H2O + Cephaloridine => Substituted beta-amino acid; inhibited by Tazobactam; rate law Inhibition; pH 7, 30 °C; Ki(Tazobactam) 1e-08 M, concentration(Cephaloridine) 0.0001 M, IC50(Tazobactam) 1e-07 M
Escherichia coli: beta-lactamase (EC 3.5.2.6), bla (Q47066). Source: Crystal structure of extended-spectrum beta-lactamase Toho-1: insights into the molecular mechanism for catalytic reaction and substrate specificity expansion (PMID 12962487).
  H2O + Cephaloridine => Substituted beta-amino acid; recombinant; pH 7, 30 °C; Km(Cephaloridine) 0.00028 M, kcat 200 s^-1, kcat/Km(Cephaloridine) 7e+05 M^-1 s^-1
Escherichia coli: beta-lactamase (EC 3.5.2.6), TEM-1 (Q6SJ61). Source: Catalytic mechanism of active-site serine beta-lactamases: role of the conserved hydroxy group of the Lys-Thr(Ser)-Gly triad (PMID 8042993).
  Cephaloridine + H2O => Substituted beta-amino acid; rate law Michaelis-Menten; recombinant; kcat 1500 ± 150 s^-1, kcat/Km(Cephaloridine) 2.24e+06 ± 4e+05 M^-1 s^-1, Km(Cephaloridine) 0.00067 ± 0.0001 M
  H2O + Cephaloridine => Substituted beta-amino acid
Escherichia coli: beta-lactamase (EC 3.5.2.6), blaCTX-M-14 (Q9L5C7). Source: Biochemical characterisation of the CTX-M-14 beta-lactamase (PMID 17207608).
  H2O + Cephaloridine => Substituted beta-amino acid; rate law Michaelis-Menten; recombinant; pH 7, 30 °C; Km(Cephaloridine) 0.000125 ± 4e-06 M, kcat/Km(Cephaloridine) 1e+07 ± 8e+05 M^-1 s^-1, kcat 1300 ± 120 s^-1
Escherichia coli: beta-lactamase (EC 3.5.2.6), bla (Q9S169). Source: A new SHV-derived extended-spectrum beta-lactamase (SHV-24) that hydrolyzes ceftazidime through a single-amino-acid substitution (D179G) in the -loop (PMID 10817740).
  H2O + Cephaloridine => Substituted beta-amino acid; recombinant; pH 7, 30 °C; Vmax 3.95e-08 M s^-1, Km(Cephaloridine) 0.00021 M, Vmax/Km(Cephaloridine) 0.0001883 s^-1
Haemophilus ducreyi: beta-lactamase (EC 3.5.2.6). Source: Purification and characterization of a beta-lactamase from Haemophilus ducreyi in Escherichia coli (PMID 11570857).
  Cephaloridine + H2O => Substituted beta-amino acid; rate law Michaelis-Menten; recombinant; pH 7, 37 °C; Km(Cephaloridine) 0.0014 M, kcat/Km(Cephaloridine) 1.5e+06 M^-1 s^-1, kcat 2050 s^-1
Klebsiella pneumoniae: beta-lactamase (EC 3.5.2.6).
  H2O + Cephaloridine => Substituted beta-amino acid; rate law Michaelis-Menten; recombinant; pH 7, 25 °C; Km(Cephaloridine) 0.000379 M
  H2O + Cephaloridine => Substituted beta-amino acid; rate law Michaelis-Menten; recombinant; pH 7.4, 25 °C; concentration(unknown compound) 1.2e-09 M, kcat 1023 s^-1, kcat/Km(Cephaloridine) 1e+07 M^-1 s^-1, Km(Cephaloridine) 9.6e-05 M
Klebsiella pneumoniae subsp. ozaenae: beta-lactamase (EC 3.5.2.6).
  H2O + Cephaloridine => Substituted beta-amino acid; rate law Michaelis-Menten; recombinant; pH 7, 25 °C; Km(Cephaloridine) 4.4e-05 M
Klebsiella pneumoniae subsp. ozaenae: beta-lactamase (EC 3.5.2.6), bla (P0A9Z9). Source: Role of Ser-238 and Lys-240 in the hydrolysis of third-generation cephalosporins by SHV-type beta-lactamases probed by site-directed mutagenesis and three-dimensional modeling (PMID 8429044).
  H2O + Cephaloridine => Substituted beta-amino acid
  values for wildtype SHV-2(pBP60-1), pH 7.0, 25.0 °C: Km(Cephaloridine) 4.4e-05 M
  values for mutant SHV-2(pBP60-1) S238/E240K, pH 7.0, 25.0 °C: Km(Cephaloridine) 4.9e-05 M
  values for mutant SHV-2(pBP60-1) G238S/E240, pH 7.0, 25.0 °C: Km(Cephaloridine) 4.5e-05 M
  values for mutant SHV-2(pBP60-1) G238/E240K, pH 7.0, 25.0 °C: Km(Cephaloridine) 0.000269 M
Moraxella catarrhalis: beta-lactamase (EC 3.5.2.6), bla (Q49095). Source: Characterization of cell-bound papain-soluble beta-lactamases in BRO-1 and BRO-2 producing strains of Moraxella (Branhamella) catarrhalis and Moraxella nonliquefaciens (PMID 1396750).
  H2O + Cephaloridine => Substituted beta-amino acid; rate law Michaelis-Menten; pH 7, 30 °C; kcat 5.6 s^-1, kcat/Km(Cephaloridine) 2e+06 M^-1 s^-1, concentration(Cephaloridine) 1.4e-06 to 1.4e-05 M, Km(Cephaloridine) 2.8e-06 M
Moraxella catarrhalis: beta-lactamase (EC 3.5.2.6), bla (Q59514). Source: Characterization of cell-bound papain-soluble beta-lactamases in BRO-1 and BRO-2 producing strains of Moraxella (Branhamella) catarrhalis and Moraxella nonliquefaciens (PMID 1396750).
  H2O + Cephaloridine => Substituted beta-amino acid; rate law Michaelis-Menten; pH 7, 30 °C; kcat/Km(Cephaloridine) 2.8e+06 M^-1 s^-1, concentration(Cephaloridine) 8.5e-07 to 8.5e-06 M, Km(Cephaloridine) 1.7e-06 M, kcat 4.8 s^-1
Mycobacterium tuberculosis: beta-lactamase (EC 3.5.2.6).
  Cephaloridine + H2O => Substituted beta-amino acid; rate law Michaelis-Menten; recombinant; pH 6, 37 °C; concentration(Cephaloridine) 1.11e-05 to 0.0001 M, kcat 8 s^-1, Km(Cephaloridine) 0.000798 M, Vmax 0.0002667 mol s^-1 g^-1
Mycobacterium tuberculosis: beta-lactamase (EC 3.5.2.6), blaC (A5U493). Source: Recombinant expression and characterization of the major beta-lactamase of Mycobacterium tuberculosis (PMID 9624479).
  Cephaloridine + H2O => Substituted beta-amino acid; rate law Michaelis-Menten; pH 6, 37 °C; Km(Cephaloridine) 0.00054 M, concentration(Cephaloridine) 1.11e-05 to 0.0001 M, Vmax 1.167e-06 mol s^-1 g^-1
Nocardia farcinica: beta-lactamase (EC 3.5.2.6), bla (Q5YXD6). Source: Biochemical-genetic analysis and distribution of FAR-1, a class A beta-lactamase from Nocardia farcinica (PMID 10390216).
  H2O + Cephaloridine => Substituted beta-amino acid; recombinant; pH 7, 30 °C; Km(Cephaloridine) 0.0005 M, kcat 131 s^-1, kcat/Km(Cephaloridine) 1e-07 M s^-1
  Cephaloridine + H2O => Substituted beta-amino acid; inhibited by Clavulanic acid; rate law Inhibition; recombinant; pH 7, 30 °C; concentration(Cephaloridine) 0.0001 M, IC50(Clavulanic acid) 3e-07 M, Ki(Clavulanic acid) 1.3e-06 M
  Cephaloridine + H2O => Substituted beta-amino acid; inhibited by Sulbactam; rate law Inhibition; recombinant; pH 7, 30 °C; IC50(Sulbactam) 0.0006 M, concentration(Cephaloridine) 0.0001 M, Ki(Sulbactam) 0.00018 M
  Cephaloridine + H2O => Substituted beta-amino acid; inhibited by Tazobactam; rate law Inhibition; recombinant; pH 7, 30 °C; IC50(Tazobactam) 2e-05 M, concentration(Cephaloridine) 0.0001 M, Ki(Tazobactam) 4.3e-06 M
Proteus mirabilis: beta-lactamase (EC 3.5.2.6).
  H2O + Cephaloridine => Substituted beta-amino acid; pH 7, 37 °C; Km(Cephaloridine) 0.00016 ± 5.3e-05 M, kcat/Km(Cephaloridine) 3e+04 M^-1 s^-1, kcat 5 ± 1 s^-1
Providencia stuartii: beta-lactamase (EC 3.5.2.6), bla TEM-60 (O68473). Source: Biochemical characterization of laboratory mutants of extended-spectrum beta-lactamase TEM-60 (PMID 15328132).
  Cephaloridine + H2O => Substituted beta-amino acid
  H2O + Cephaloridine => Substituted beta-amino acid
  values for mutant P51L, pH 7.0, 30.0 °C: Km(Cephaloridine) 1.8e-05 M, kcat(Cephaloridine) 22 s^-1, kcat/Km(Cephaloridine) 1.2e+06 M^-1 s^-1
  values for mutant K104E, pH 7.0, 30.0 °C: Km(Cephaloridine) 7e-05 M, kcat(Cephaloridine) 127 s^-1, kcat/Km(Cephaloridine) 1.8e+06 M^-1 s^-1
  values for mutant S164R, pH 7.0, 30.0 °C: Km(Cephaloridine) 0.000156 M, kcat(Cephaloridine) 590 s^-1, kcat/Km(Cephaloridine) 3.8e+06 M^-1 s^-1
Providencia stuartii: beta-lactamase (EC 3.5.2.6), bla TEM-60 (O68473). Source: Ceftazidime and aztreonam resistance in Providencia stuartii: characterization of a natural TEM-derived extended-spectrum beta-lactamase, TEM-60 (PMID 9624494).
  Cephaloridine + H2O => Substituted beta-amino acid; rate law Michaelis-Menten; recombinant; kcat/Km(Cephaloridine) 5.3e+05 M^-1 s^-1, Km(Cephaloridine) 2.8e-05 M, kcat 15 s^-1
Pseudomonas aeruginosa: beta-lactamase (EC 3.5.2.6).
  Cephaloridine + H2O => Substituted beta-amino acid; pH 8.2; kcat/Km(Cephaloridine) 5e-06 ± 6e-07 M^-1 s^-1, concentration(unknown compound) 6e-05 to 0.0001 mg/ml, Km(Cephaloridine) 2e-05 ± 1e-06 M, concentration(Cephaloridine) 0.0001 to 0.0002 M, kcat 110 ± 17 s^-1
  Cephaloridine + H2O => Substituted beta-amino acid; rate law Michaelis-Menten; recombinant; pH 7, 30 °C; kcat 13 ± 0.8 s^-1, Km(Cephaloridine) 0.000237 ± 3e-05 M, kcat/Km(Cephaloridine) 5.5e+04 ± 4000 M^-1 s^-1
Pseudomonas aeruginosa: beta-lactamase (EC 3.5.2.6), bla(BEL1) (Q3SAW3). Source: BEL-1, a novel clavulanic acid-inhibited extended-spectrum beta-lactamase, and the class 1 integron In120 in Pseudomonas aeruginosa (PMID 16127048).
  H2O + Cephaloridine => Substituted beta-amino acid; recombinant; pH 7, 30 °C; kcat/Km(Cephaloridine) 2.3e+05 M^-1 s^-1, kcat 30 s^-1, Km(Cephaloridine) 0.00013 M
Serratia fonticola: beta-lactamase (EC 3.5.2.6), P80545. Source: Characterization and amino acid sequence analysis of a new oxyimino cephalosporin-hydrolyzing class A beta-lactamase from Serratia fonticola CUV (PMID 9300809).
  H2O + Cephaloridine => Substituted beta-amino acid; rate law Michaelis-Menten; recombinant; pH 7, 37 °C; kcat/Km(Cephaloridine) 1.45e+07 M^-1 s^-1, kcat 2530 s^-1, Km(Cephaloridine) 0.000175 M
Serratia marcescens: beta-lactamase (EC 3.5.2.6), ampC (P18539). Source: Properties of a class C beta-lactamase from Serratia marcescens (PMID 3548700).
  Cephaloridine + H2O => Substituted beta-amino acid; rate law Michaelis-Menten; pH 8.2, 30 °C; kcat/Km(Cephaloridine) 4e+06 M^-1 s^-1, kcat 1100 ± 50 s^-1, concentration(Cephaloridine) 0.0002 M, Km(Cephaloridine) 0.000275 ± 2.5e-05 M
  H2O + Cephaloridine => Substituted beta-amino acid; rate law Michaelis-Menten; pH 8.2, 30 °C; kcat 950 ± 100 s^-1, concentration(Cephaloridine) 0.0002 M, kcat/Km(Cephaloridine) 4.7e+06 M^-1 s^-1, Km(Cephaloridine) 0.0002 ± 2e-05 M
  H2O + Cephaloridine => Substituted beta-amino acid; rate law Michaelis-Menten; pH 8.2, 30 °C; kcat 1050 ± 20 s^-1, Km(Cephaloridine) 0.00024 ± 3e-06 M, kcat/Km(Cephaloridine) 4.4e+06 M^-1 s^-1, concentration(Cephaloridine) 0.0002 M
  H2O + Cephaloridine => Substituted beta-amino acid; rate law Michaelis-Menten; pH 8.2, 30 °C; concentration(Cephaloridine) 0.0002 M, kcat 1150 ± 100 s^-1, Km(Cephaloridine) 0.000303 ± 3.5e-05 M, kcat/Km(Cephaloridine) 3.8e+06 M^-1 s^-1
  Cephaloridine + H2O => Substituted beta-amino acid; rate law Michaelis-Menten; pH 8.2, 30 °C; concentration(Cephaloridine) 0.0002 M, kcat 1120 ± 100 s^-1, Km(Cephaloridine) 0.000314 ± 3.5e-05 M, kcat/Km(Cephaloridine) 3.6e+06 M^-1 s^-1
  Cephaloridine + H2O => Substituted beta-amino acid; rate law Michaelis-Menten; pH 5.1, 30 °C; concentration(Cephaloridine) 0.0002 M, kcat/Km(Cephaloridine) 1.8e+06 M^-1 s^-1, kcat 1110 ± 140 s^-1, Km(Cephaloridine) 0.00061 ± 5e-05 M
  Cephaloridine + H2O => Substituted beta-amino acid; rate law Michaelis-Menten; pH 6, 30 °C; kcat 1080 ± 70 s^-1, concentration(Cephaloridine) 0.0002 M, kcat/Km(Cephaloridine) 2.6e+06 M^-1 s^-1, Km(Cephaloridine) 0.0004 ± 5e-05 M
  H2O + Cephaloridine => Substituted beta-amino acid; rate law Michaelis-Menten; pH 7, 30 °C; Km(Cephaloridine) 0.000355 ± 4e-05 M, kcat 960 ± 70 s^-1, kcat/Km(Cephaloridine) 2.7e+06 M^-1 s^-1, concentration(Cephaloridine) 0.0002 M
  H2O + Cephaloridine => Substituted beta-amino acid; rate law Michaelis-Menten; pH 8.8, 30 °C; concentration(Cephaloridine) 0.0002 M, Km(Cephaloridine) 0.00024 ± 5e-06 M, kcat/Km(Cephaloridine) 4e+06 M^-1 s^-1, kcat 970 ± 10 s^-1
  Cephaloridine + H2O => Substituted beta-amino acid; rate law Michaelis-Menten; pH 9.7, 30 °C; kcat 610 ± 50 s^-1, Km(Cephaloridine) 0.00028 ± 2.5e-05 M, concentration(Cephaloridine) 0.0002 M, kcat/Km(Cephaloridine) 2.2e+06 M^-1 s^-1
Serratia marcescens: beta-lactamase (EC 3.5.2.6), P52699. Source: Molecular characterization of an enterobacterial metallo beta-lactamase found in a clinical isolate of Serratia marcescens that shows imipenem resistance (PMID 8141584).
  H2O + Cephaloridine => Substituted beta-amino acid; cofactor Zn2+; rate law Michaelis-Menten; recombinant; pH 7, 30 °C; Km(Cephaloridine) 7.74e-06 M, concentration(Zn2+) 0.0001 M
Serratia marcescens: beta-lactamase (EC 3.5.2.6), blaIMP (Q7DHD4). Source: Probing the role of Asp-120(81) of metallo-beta-lactamase (IMP-1) by site-directed mutagenesis, kinetic studies, and X-ray crystallography (PMID 15788415).
  Cephaloridine + H2O => Substituted beta-amino acid; rate law Michaelis-Menten; recombinant; pH 7.4, 30 °C; kcat/Km(Cephaloridine) 1.133e+07 ± 3.167e+06 M^-1 s^-1, Km(Cephaloridine) 8e-06 ± 1.7e-06 M, kcat 90 ± 5.833 s^-1
  Cephaloridine + H2O => Substituted beta-amino acid
  H2O + Cephaloridine => Substituted beta-amino acid; cofactor Zn2+
  H2O + Cephaloridine => Substituted beta-amino acid
Shewanella algae: beta-lactamase (EC 3.5.2.6), blaOXA-55 (Q6VCW0). Source: Genetic and biochemical characterization of a chromosome-encoded carbapenem-hydrolyzing ambler class D beta-lactamase from Shewanella algae (PMID 15105119).
  H2O + Cephaloridine => Substituted beta-amino acid; recombinant; pH 7, 30 °C; Km(Cephaloridine) 0.00075 M, kcat/Km(Cephaloridine) 1.5e+04 M^-1 s^-1, kcat 10 s^-1
Shewanella frigidimarina: beta-lactamase (EC 3.5.2.6), bla (Q53BU0). Source: Genetic and biochemical characterization of the chromosome-encoded class B beta-lactamases from Shewanella livingstonensis (SLB-1) and Shewanella frigidimarina (SFB-1) (PMID 15772146).
  H2O + Cephaloridine => Substituted beta-amino acid; rate law Michaelis-Menten; recombinant; pH 7, 30 °C; Km(Cephaloridine) 0.0008 M
Shewanella livingstonensis: beta-lactamase (EC 3.5.2.6), bla (Q53BU1). Source: Genetic and biochemical characterization of the chromosome-encoded class B beta-lactamases from Shewanella livingstonensis (SLB-1) and Shewanella frigidimarina (SFB-1) (PMID 15772146).
  H2O + Cephaloridine => Substituted beta-amino acid; rate law Michaelis-Menten; recombinant; pH 7, 30 °C; Km(Cephaloridine) 0.00027 M
Staphylococcus aureus: beta-lactamase (EC 3.5.2.6), blaZ (P00807). Source: Characterization of four beta-lactamases produced by Staphylococcus aureus (PMID 1605608).
  H2O + Cephaloridine => Substituted beta-amino acid; pH 6, 37 °C; concentration(Cephaloridine) 1.11e-05 to 0.0001 M, kcat 1.95 ± 0.02 s^-1, Km(Cephaloridine) 1.09e-05 ± 5e-07 M
  Cephaloridine + H2O => Substituted beta-amino acid; pH 6, 37 °C; kcat 6.65 ± 0.16 s^-1, concentration(Cephaloridine) 1.11e-05 to 0.0001 M, Km(Cephaloridine) 1.94e-05 ± 6e-07 M
  H2O + Cephaloridine => Substituted beta-amino acid; pH 6, 37 °C; kcat 5.61 ± 0.36 s^-1, Km(Cephaloridine) 1.15e-05 ± 2.4e-06 M, concentration(Cephaloridine) 1.11e-05 to 0.0001 M
  H2O + Cephaloridine => Substituted beta-amino acid; pH 6, 37 °C; concentration(Cephaloridine) 1.11e-05 to 0.0001 M, Km(Cephaloridine) 7.9e-06 ± 2e-06 M, kcat 1.25 ± 0.13 s^-1
Stenotrophomonas maltophilia: beta-lactamase (EC 3.5.2.6).
  Cephaloridine + H2O => Substituted beta-amino acid; rate law Michaelis-Menten; recombinant; pH 7, 25 °C; Km(Cephaloridine) 0.00017 ± 3e-05 M, kcat 67 ± 5 s^-1, concentration(Cephaloridine) 1.7e-05 to 0.0017 M, kcat/Km(Cephaloridine) 3.9e+05 M^-1 s^-1